Organism: Homo sapiens
EC: 1.1.1.-, 1.1.1.30, 1.1.1.104
Location: Cytoplasm
General function: Involved in oxidoreductase activity
Specific function: Dehydrogenase that mediates the formation of 2,5-dihydroxybenzoic acid (2,5-DHBA), a siderophore that shares structural similarities with bacterial enterobactin and associates with LCN2, thereby playing a key role in iron homeostasis and transport. Also acts as a 3-hydroxybutyrate dehydrogenase (By similarity).
Domains: adh_short (PF00106)

## Reactions
reaction R01361 (experimental data)

## Pathways
Butanoate metabolism (map00650); Synthesis and degradation of ketone bodies (map00072)

## Associated metabolites
(S)-3-Hydroxybutyric acid; Acetoacetic acid; NAD; NADH; 3-Hydroxybutyric acid; Hydrogen Ion

## Gene Ontology
Biological process: fatty acid beta-oxidation; heme metabolic process; iron ion homeostasis; siderophore biosynthetic process
Cellular component: cytoplasm
Function: oxidoreductase activity; catalytic activity; binding
Molecular function: oxidoreductase activity, acting on the CH-CH group of donors, NAD or NADP as acceptor; 3-hydroxybutyrate dehydrogenase activity; NAD binding
Process: metabolic process; oxidation reduction

## References
PMID 14702039, PMID 15815621, PMID 15489334, PMID 10931946, PMID 19608861, PMID 18187866, PMID 12975309, PMID 16380372

Protein: 3-hydroxybutyrate dehydrogenase type 2 (gene BDH2, UniProt Q9BUT1, HMDBP07259, locus 4q24); also called Dehydrogenase/reductase SDR family member 6, Oxidoreductase UCPA, R-beta-hydroxybutyrate dehydrogenase